MNXR101505: Magnesium transport via ABC system

Reaction: H(+) [side 1] + ADP [side 1] + Mg(2+) [side 1] + phosphate [side 1] = ATP [side 1] + Mg(2+) [side 2] + H2O [side 1]
Mass and charge balanced. Transport between compartments.
Compounds:
- H(+) (MNXM1; mnx:PROTON), H, charge 1, SMILES [H+]
- ADP (MNXM40333; chebi:456216), C10H12N5O10P2, charge -3, SMILES NC1=NC=NC2=C1N=CN2[C@@H]1O[C@H](COP(=O)([O-])OP(=O)([O-])[O-])[C@@H](O)[C@H]1O
- Mg(2+) (MNXM653; chebi:18420), Mg, charge 2, SMILES [Mg+2]
- phosphate (MNXM9; chebi:43474), HO4P, charge -2, SMILES [H]OP(=O)([O-])[O-]
- ATP (MNXM3; chebi:30616), C10H12N5O13P3, charge -4, SMILES NC1=NC=NC2=C1N=CN2[C@@H]1O[C@H](COP(=O)([O-])OP(=O)([O-])OP(=O)([O-])[O-])[C@@H](O)[C@H]1O
- H2O (WATER; mnx:WATER), H2O, charge 0, SMILES [H]O[H]
EC numbers: 3.6.3.2 (Transferred entry: 7.2.2.14); 7.2.2.14 (P-type Mg(2+) transporter); 7.2.2.m

The same reaction in each source database:
- BiGG MG2abc (Magnesium transport via ABC system): ADP C10H12N5O10P2 [cytosol] + H+ [cytosol] + Magnesium [cytosol] + Phosphate [cytosol] = ATP C10H12N5O13P3 [cytosol] + H2O H2O [cytosol] + Magnesium [extracellular]
- BiGG MG2uabcpp (Magnesium (Mg+2) ABC transporter (ubtake, periplasm)): ADP C10H12N5O10P2 [cytosol] + H+ [cytosol] + Magnesium [cytosol] + Phosphate [cytosol] = ATP C10H12N5O13P3 [cytosol] + H2O H2O [cytosol] + Magnesium [periplasm]
- MetaCyc TRANS-RXN-250: ATP [inside] + Mg2+ [outside] + H2O [inside] => ADP [inside] + Mg2+ [inside] + phosphate [inside] + H+ [inside]
- ModelSEED rxn08924 (Mg2+-importing ATPase; ATP phosphohydrolase (Mg2+-importing); Magnesium (Mg+2) ABC transporter (ubtake); Magnesium transport; Magnesium-translocating P-type ATPase; TRANS-RXN-250.cp; magnesium transport via ABC system): H2O [inside] + ATP [inside] + Mg [outside] = ADP [inside] + Phosphate [inside] + H+ [inside] + Mg [inside]
- ModelSEED rxn10571 (ATP phosphohydrolase (Mg2+-importing); 3.6.3.2-RXN.ce; Magnesium (Mg+2) ABC transporter (ubtake); Magnesium transport; Magnesium-translocating P-type ATPase; Mg2+-importing ATPase; magnesium transport via ABC system): H2O [inside] + ATP [inside] + Mg [outside] = ADP [inside] + Phosphate [inside] + H+ [inside] + Mg [inside]
- VMH MG2abc: Water [cytosol] + ATP [cytosol] + magnesium [extracellular] => h [cytosol] + ADP [cytosol] + hydrogenphosphate [cytosol] + magnesium [cytosol]
- VMH MG2abcpp: Water [cytosol] + ATP [cytosol] + magnesium [periplasm] => h [cytosol] + ADP [cytosol] + hydrogenphosphate [cytosol] + magnesium [cytosol]
